Ortholog: large subunit ribosomal protein L8e
KEGG ortholog K02938
Symbol: RP-L8e, RPL8

## Pathways
Ribosome (map03010)
Coronavirus disease - COVID-19 (map05171)

## Functional classification
KEGG Orthology (KO) > Brite Hierarchies > Protein families: genetic information processing > Ribosome
Ribosome > Ribosomal proteins > Eukaryotes > Large subunit
Ribosomal proteins [br01610.html] > Ribosomal proteins in prokaryotes and eukaryotes

## Genes in model organisms
Homo sapiens (human): RPL8
Mus musculus (house mouse): Rpl8
Drosophila melanogaster (fruit fly): RpL8
Caenorhabditis elegans (nematode): rpl-2
Saccharomyces cerevisiae (budding yeast): RPL2A, RPL2B
Arabidopsis thaliana (thale cress): EMB2296, AT3G51190, AT4G36130
Rattus norvegicus (rat): Rpl8-ps7, Rpl8, Rpl8l1
Danio rerio (zebrafish): rpl8
Schizosaccharomyces pombe (fission yeast): rpl802, rpl803, rpl801
Oryza sativa japonica (Japanese rice): 4352560

## Cross-references
COG: COG0090
GO: 0022625

## References
Gazda HT et al. Frameshift mutation in p53 regulator RPL26 is associated with multiple physical abnormalities and a specific pre-ribosomal RNA processing defect in diamond-blackfan anemia. Hum Mutat 33:1037-44 (2012) doi:10.1002/humu.22081
Hanes J et al. Characterization by cDNA cloning of the mRNA of human ribosomal protein L8. Biochem Biophys Res Commun 197:1223-8 (1993) PMID:7506540
